D-xylose degradation to ethylene glycol (engineered)

Source: MetaCyc pathway diagram

Identifier: PWY-7178

Processes:
1. H2O + aldehydo-D-xylose + NAD+ => NADH + D-xylonate + 2 H+
   catalysed by: XylB
2. D-xylonate => 2-dehydro-3-deoxy-D-arabinonate + H2O
   catalysed by: D-xylonate dehydratase; Xad; YjhG (needs or is activated by Mg2+, Mn2+); YagF
3. 2-dehydro-3-deoxy-D-arabinonate <=> pyruvate + glycolaldehyde
   catalysed by: 2-dehydro-3-deoxy-D-arabinonate aldolase [multifunctional]; YjhH; YagE
4. NADPH + H+ + glycolaldehyde => NADP+ + ethylene glycol
   catalysed by: YqhD
